3-chlorocatechol degradation I (ortho) (MetaCyc pathway)

7 reactions in ModelSEED biochemistry, ordered through shared intermediates.

1. O2 + 3-Chlorocatechol => 2 H+ + 2-Chloro-cis,cis-muconate
  catechol:oxygen 1,2-oxidoreductase, rxn04654; EC 1.13.11.1
2. H+ + 2-Chloro-cis,cis-muconate <=> (+)-5-chloromuconolactone
  RXN-9867.c, rxn25898
3. (+)-5-chloromuconolactone <=> H+ + Cl- + trans-4-Carboxymethylenebut-2-en-4-olide
  RXN-9894.c, rxn25915
4. H2O + trans-4-Carboxymethylenebut-2-en-4-olide <=> H+ + Maleylacetate
  4-carboxymethylenebut-2-en-4-olide lactonohydrolase, rxn04653; EC 3.1.1.45
5. NADH + H+ + Maleylacetate => NAD + 3-Oxoadipate
  3-oxoadipate:NAD+ oxidoreductase, rxn02141; EC 1.3.1.32; dG'0 -15.5 +/- 0.4 kcal/mol (eQuilibrator)
6. 3-Oxoadipate + NAD-P-OR-NOP <=> H+ + Maleylacetate + NADH-P-OR-NOP
  maleylacetate reductase, rxn20159; EC 1.3.1.32
7. NADPH + H+ + Maleylacetate => NADP + 3-Oxoadipate
  3-oxoadipate:NADP+ oxidoreductase, rxn02142; EC 1.3.1.32; dG'0 -15.5 +/- 0.4 kcal/mol (eQuilibrator)

Classes: 3-Chlorocatechol Degradation; Chlorocatechol Degradation; Chloroaromatic Compound Degradation; Chlorinated Compound Degradation; Aromatic Compound Degradation; Degradation/Utilization/Assimilation